IL22 (Homo sapiens): relations recorded in Comparative Toxicogenomics Database
Pathway Commons computed the links between genes from records about chemicals. Many just mean that two genes share a chemical or a treatment in the cited papers.

IL22 has its expression controlled by RORC.
IL22 has its state changed by AKR1C3 [PMID 21910479, 33491125]; AKR7A2 [PMID 21910479, 33491125]; ALB [PMID 11961005, 33491125]; ALOX5 [PMID 10698703, 33491125]; AOC3 [PMID 16081681, 33491125]; APP [PMID 12192006, 24276282, 33491125]; ATP7A [PMID 29058724, 33491125]; CAT [PMID 7491977, 9825118, 11297530, 11641398, 18930813, 19231354 and 7 more]; CSF2 [PMID 33491125, 37871686]; CYP1A1 [PMID 25061110, 33491125]; CYP1A2 [PMID 25061110, 33491125]; CYP2C9 [PMID 25061110, 33491125]; CYP2D6 [PMID 25061110, 33491125]; CYP2E1 [PMID 25061110, 33491125]; CYP3A4 [PMID 25061110, 33491125]; CYP4A11 [PMID 25061110, 33491125]; DCXR [PMID 28595002, 33491125]; GPX1 [PMID 8824885, 33491125]; HTN3 [PMID 18975018, 33491125]; IAPP [PMID 23793354, 33491125]; IFNG [PMID 24518246, 33491125]; IGF1 [PMID 22843358, 33491125]; IL13 [PMID 24518246, 33491125]; IL1B [PMID 10802230, 33491125]; INS [PMID 22031853, 33491125].
IL22 has its state changed by NQO1 [PMID 9343371, 15044633, 33491125]; POR [PMID 20561902, 21215309, 25061110, 27558805, 29058724, 33491125]; PRDX1 [PMID 33491125]; PRKCD [PMID 25523949, 33491125]; PRNP [PMID 17112476, 33491125]; SIRT6 [PMID 33491125, 36356655]; SLC45A4 [PMID 29058724, 33491125]; SNCA [PMID 33491125]; SOD1 [PMID 8824885, 33491125]; SOD2 [PMID 10464329, 11297530, 12538496, 16162655, 16910777, 18930813 and 5 more]; TNF [PMID 7534305, 9374527, 10802230, 12723939, 19608869, 20978231 and 1 more]; VEGFA [PMID 31162603, 33491125].
IL22 is affected by 2,3,7,8-tetrachlorodibenzodioxine [PMID 21525997, 32911021]; 4,4'-sulfonyldiphenol [PMID 32911021]; Tryptanthrine [PMID 32173427]; benzo[a]pyrene [PMID 27901495, 30453624]; bisphenol A [PMID 31601247, 32911021]; bisphenol F [PMID 32911021]; fragrance [PMID 24768652]; hydrogen peroxide [PMID 33491125]; nickel atom [PMID 24768652, 25583101]; piperacillin [PMID 29644860]; polychlorobiphenyl [PMID 23330224]; prostaglandin E2 [PMID 19273625]; simvastatin [PMID 21856936]; valproic acid [PMID 29154799].